Organism: Homo sapiens
Source: CORUM
Cell line: U2OS cells
Purification: anti bait coimmunoprecipitation; two hybrid
Reference: PMID 9584199

Subunits (2):
- EED (embryonic ectoderm development): Polycomb protein EED
- EZH2 (enhancer of zeste 2 polycomb repressive complex 2 subunit): Histone-lysine N-methyltransferase EZH2

Complex: EED-EZH polycomb complex
Functions: DNA binding; nucleus; RNA biosynthetic process; negative regulation of DNA-templated transcription
